MNXR204843: reaction in the MetaNetX namespace

Reaction: GDP (MNXM1103285) + (Gal)3 (Glc)1 (GlcNac)2 (LFuc)2 (Cer)1 (MNXM1563968) = GDP-L-fucose (MNXM1364175) + alpha-L-fucose (MNXM1364298)
Not balanced or not checked.
Compounds:
- GDP (MNXM1103285; chebi:58189), C10H12N5O11P2, charge -3, SMILES NC1=NC2=C(N=CN2[C@@H]2O[C@H](COP(=O)([O-])OP(=O)([O-])[O-])[C@@H](O)[C@H]2O)C(=O)N1
- (Gal)3 (Glc)1 (GlcNac)2 (LFuc)2 (Cer)1 (MNXM1563968; vmhM:fucfucgalacglcgal14acglcgalgluside_hs), C63H109N2O36*, charge 0, SMILES [*]C(=O)N[C@@H](CO[C@@H]1O[C@H](CO)[C@@H](O[C@@H]2O[C@H](CO)[C@H](O)[C@H](O[C@@H]3O[C@H](CO)[C@@H](O[C@@H]4O[C@@H](C)[C@@H](O)[C@@H](O)[C@@H]4O)[C@H](O[C@@H]4O[C@H](CO)[C@H](O)[C@H](O[C@H]5O[C@H](CO)[C@H](O)[C@H](O)[C@H]5O)[C@H]4O[C@@H]4O[C@@H](C)[C@@H](O)[C@@H](O)[C@@H]4O)[C@H]3NC(C)=O)[C@H]2O)[C@H](O)[C@H]1O)[C@H](O)/C=C/CCCCCCCCCCCCC
- GDP-L-fucose (MNXM1364175; chebi:17009), C16H25N5O15P2, charge 0, SMILES C[C@@H]1OC(OP(=O)(O)OP(=O)(O)OC[C@H]2O[C@@H](N3C=NC4=C3N=C(N)NC4=O)[C@H](O)[C@@H]2O)[C@@H](O)[C@H](O)[C@@H]1O
- alpha-L-fucose (MNXM1364298; chebi:42548), C6H12O5, charge 0, SMILES C[C@@H]1O[C@@H](O)[C@@H](O)[C@H](O)[C@@H]1O

The same reaction in each source database:
- VMH FUT94g: VI2Fuc-nLc6 + GDP-L-fucose(2-) => h + GDP + (Gal)3 (Glc)1 (GlcNac)2 (LFuc)2 (Cer)1
- VMH HMR_0899: GDP-L-fucose(2-) + VI2Fuc-nLc6 => GDP + (Gal)3 (Glc)1 (GlcNac)2 (LFuc)2 (Cer)1
